MNXR132448: reaction in the MetaNetX namespace

Reaction: N-nitrosomethanamine + formaldehyde + NADP(+) + H2O = H(+) + N-nitrosodimethylamine + O2 + NADPH
Mass and charge balanced.
Compounds:
- N-nitrosomethanamine (MNXM12406; chebi:82565), CH4N2O, charge 0, SMILES [H]N(N=O)C([H])([H])[H]
- formaldehyde (MNXM1364673; chebi:16842), CH2O, charge 0, SMILES [H]C([H])=O
- NADP(+) (MNXM5; chebi:58349), C21H25N7O17P3, charge -3, SMILES NC(=O)C1=CC=C[N+]([C@@H]2O[C@H](COP(=O)([O-])OP(=O)([O-])OC[C@H]3O[C@@H](N4C=NC5=C4N=CN=C5N)[C@H](OP(=O)([O-])[O-])[C@@H]3O)[C@@H](O)[C@H]2O)=C1
- H2O (WATER; mnx:WATER), H2O, charge 0, SMILES [H]O[H]
- H(+) (MNXM1; mnx:PROTON), H, charge 1, SMILES [H+]
- N-nitrosodimethylamine (MNXM63897; chebi:35807), C2H6N2O, charge 0, SMILES CN(C)N=O
- O2 (MNXM735438; chebi:15379), O2, charge 0, SMILES O=O
- NADPH (MNXM738702; chebi:57783), C21H26N7O17P3, charge -4, SMILES NC(=O)C1=CN([C@@H]2O[C@H](COP(=O)([O-])OP(=O)([O-])OC[C@H]3O[C@@H](N4C=NC5=C4N=CN=C5N)[C@H](OP(=O)([O-])[O-])[C@@H]3O)[C@@H](O)[C@H]2O)C=CC1
EC numbers: 1.14.13

The same reaction in each source database:
- SABIO-RK 13904: NADPH + O2 + N-Nitrosodimethylamine = H2O + NADP+ + Formaldehyde + N-Nitrosomethylamine
